Organism: Homo sapiens

Regulation collected from pathway and interaction resources:
1. Signalling regulators without a cited paper, each activates [this complex]: ITGA5+ITGB1 [KEGG-MEDICUS]

Intercellular roles and location: intracellular

Target: PTK2+PXN
Identifier: complex of P49023_Q05397